Class: enzyme

Ligands:
1. Approved drug: ingenol mebutate (activator, activation; pKi 10.0; human; PMID 15126366)
2. 10-Me-Aplog-1 (activator, activation; pKi 7.9; human; PMID 22625994)
3. 7-hydroxystaurosporine (inhibitor, inhibition; pIC50 7.5; human; PMID 8022414)
4. CGP53353 (inhibitor, inhibition, selective; pIC50 6.4; human; PMID 9121494)
5. Gö 6983 (inhibitor, inhibition; pIC50 8.1; human; PMID 8772178)
6. GF109203X (inhibitor, inhibition; pIC50 7.8; bovine; PMID 1874734)
7. PKCbeta inhibitor (inhibitor, inhibition; pIC50 8.3; human; PMID 15380221)
8. Ro-32-0432 (inhibitor, inhibition; pIC50 7.5-7.5; bovine; PMID 8114006, 8373348)
9. balanol (inhibitor, inhibition; pIC50 8.0; human; PMID 8978850)
10. bisindolylmaleimide IV (inhibitor, inhibition; pIC50 6.7; human; PMID 15380221)
11. enzastaurin (inhibitor, inhibition, selective; pIC50 7.5; human; PMID 12749884)
12. ruboxistaurin (inhibitor, inhibition, selective; pIC50 8.2; human; PMID 8709095)
13. sotrastaurin (inhibitor, inhibition; pIC50 8.7; human; PMID 19827831)

Target: protein kinase C beta
Family: Alpha subfamily
Genes: human PRKCB; mouse Prkcb; rat Prkcb